GAPDH can be oxidized and S-glutathionylated, which inhibits its glycolytic function and directs a metabolic switch towards the pentose phosphate pathway
Time in Redox Adaptation Processes: From Evolution to Hormesis. Mireille M. J. P. E. Sthijns, et al. Int J Mol Sci. 2016 Oct;17(10):1649. PMC5085682, Figure 2

GAPDH can be oxidized and S-glutathionylated, which inhibits its glycolytic function and directs a metabolic switch towards the pentose phosphate pathway. If there is too much stress, not only is GOSPEL S-nitrosylated, but also GAPDH, which now prefers binding Siah1 instead of GOSPEL. Siah1 has a nuclear localization signal. In the nucleus, GAPDH complexes with the co-activator CREB-binding protein (CBP)/p300. CBP/p300 subsequently acetylates GAPDH. Acetylated GAPDH boosts the CBP/p300 acetylating function. This enhances transcription of GAPDH downstream target genes including cell death regulator p53. GAPDH = glyceraldehyde-3-phosphate dehydrogenase; GOSPEL = GAPDH’s competitor of Siah Protein Enhances Life; Siah1 = Seven in absentia homolog; GSH = glutathione; H2O2 = hydrogen peroxide.
